Benastatin biosynthetic gene cluster (DoBISCUIT)

Organism: Streptomyces sp. A2991200; strain A2991200

Genes, in cluster order
- benK (Bena_00010, AM501485 951-1, -): putative phosphotransferase. 5.1 general function
- benM metK (Bena_00020, AM501485 2146-953, -): putative S-adenosylmethionine synthetase putative methionine adenosyltransferase. SAM; 5.1 general function; EC 2.5.1.6
  PMID 17439117: Molecular analysis of the benastatin biosynthetic pathway and genetic engineering of altered fatty acid-polyketide hybrids. (J Am Chem Soc. , 2007) Curator's comment: 該当UniProt entryなし。 --- Benastatin A and B生合成をコードする全遺伝子座のクローニング、シークエンス。 flanking regionsの削除とS. albus, S. lividansでの異種性発現によってclusterが同定されている。 BenM(397aa): S-adenosyl methionine synthetase methyltransferase BenFの補助基質は、BenMによっておそらく供給される。 Related Reference ACC Q938W7 PmId PMID 11594346: Influence of ancillary genes, encoding aspects of methionine metabolism, on tylosin biosynthesis in Streptomyces fradiae. (J Antibiot (Tokyo). , 2001) Curator's comment: Blast 19th, id81%, 0.0 Streptomyces fradiae_metK S-adenosylmethionine synthase(EC 2.5.1.6) tyl clusterに含まれる補助的遺伝子 ・metF(N5,N10-methylenetetrahydrofolate reductase) ・orf9(unknown) ・metK(S-adenosylmethionine synthase) を削除するとtylosin産生減少。 これら補助遺伝子は二次代謝の際にtransmethylation能力を拡大する。 Family/Domain FD IPR002133 Curator's comment: [IPR002133] S-adenosylmethionine synthetase (Family)
- benN (Bena_00030, AM501485 2573-2184, -): hypothetical protein. 5.4 hypothetical protein
  PMID 17439117: Molecular analysis of the benastatin biosynthetic pathway and genetic engineering of altered fatty acid-polyketide hybrids. (J Am Chem Soc. , 2007) Curator's comment: 該当UniProt entryなし。 --- Benastatin A and B生合成をコードする全遺伝子座のクローニング、シークエンス。 flanking regionsの削除とS. albus, S. lividansでの異種性発現によってclusterが同定されている。 BenN(129aa): shikimate 5-dehydrogenase FigureとTableのみ。本文での詳細記載なし。
- benT (Bena_00040, AM501485 4108-2570, -): putative drug resistance transporter. 4.3 transport
  PMID 17439117: Molecular analysis of the benastatin biosynthetic pathway and genetic engineering of altered fatty acid-polyketide hybrids. (J Am Chem Soc. , 2007) Curator's comment: 該当UniProt entryなし。 --- Benastatin A and B生合成をコードする全遺伝子座のクローニング、シークエンス。 flanking regionsの削除とS. albus, S. lividansでの異種性発現によってclusterが同定されている。 BenT(512aa): transmembrane efflux protein FigureとTableのみ。本文での詳細記載なし。 Related Reference ACC P42670 PmId PMID 7916693: The pur8 gene from the pur cluster of Streptomyces alboniger encodes a highly hydrophobic polypeptide which confers resistance to puromycin. (Eur J Biochem. , 1993) Curator's comment: Blast 9th, id54%, 1e-106 Streptomyces alboniger_pur8 Puromycin resistance protein pur8 puromycin合成clusterからpuromycin-resistance gene_pur8を分離し、Streptomyces lividansで発現させ、抗生物質抵抗性を検討。puromycinに高く特異的。 active puromycin effluxに加え、生合成経路の最終中間物であるN-acetylpuromycin分泌への関連があるかもしれない。 TMSs予測は14。上流ORFは逆向きで、抵抗性に関与しない。
- benG (Bena_00050, AM501485 4243-4698, +): putative oxidoreductase. 5.1 general function
  PMID 17439117: Molecular analysis of the benastatin biosynthetic pathway and genetic engineering of altered fatty acid-polyketide hybrids. (J Am Chem Soc. , 2007) Curator's comment: Benastatin A and B生合成をコードする全遺伝子座のクローニング、シークエンス。 flanking regionsの削除とS. albus, S. lividansでの異種性発現によってclusterが同定されている。 BenG: unknown(monooxygenase) benGの不活化はBenastatins産生に影響しないが、産生される個々のBenastatinsの比率をわずかに変更する(data not shown)。 Related Reference ACC Q2MGC4 NITE Fred_00150 PmId PMID 19620242: In vivo investigation of the roles of FdmM and FdmM1 in fredericamycin biosynthesis unveiling a new family of oxygenases. (J Biol Chem. , 2009) Curator's comment: Blast 11th, id29%, 0.0003, T-coffee SCORE=88 Streptomyces griseus_fdmM Putative monooxygenase [DoBISCUIT]C-6 hydroxylase delta-fdmM, delta-fdmM1 mutantを作成し産物解析。 Fredericamycin (FDM)生合成において、FdmMはC-6、FdmM1はC-8での hydroxylationsを触媒する。 これらgenesのhomologはこれまで機能不明タンパクとされており、新しいoxygenase familyといえる。 ACC Q2MGC3 NITE Fred_00160 PmId PMID 19620242: In vivo investigation of the roles of FdmM and FdmM1 in fredericamycin biosynthesis unveiling a new family of oxygenases. (J Biol Chem. , 2009) Curator's comment: Blast list外、id34.92%, 1e-05, T-coffee SCORE=83 Streptomyces griseus_fdmM1 Putative monooxygenase [DoBISCUIT]C-8 hydroxylase delta-fdmM, delta-fdmM1 mutantを作成し産物解析。 Fredericamycin (FDM)生合成において、FdmMはC-6、FdmM1はC-8での hydroxylationsを触媒する。 これらgenesのhomologはこれまで機能不明タンパクとされており、新しいoxygenase familyといえる。
- benF (Bena_00060, AM501485 6045-4867, -): dimethyltransferase. SAM; 3.2 modification methylation; EC 2.1.1.-
  PMID 17439117: Molecular analysis of the benastatin biosynthetic pathway and genetic engineering of altered fatty acid-polyketide hybrids. (J Am Chem Soc. , 2007) PMID 17691088: Geminal bismethylation prevents polyketide oxidation and dimerization in the benastatin pathway. (Angew Chem Int Ed Engl. , 2007) Curator's comment: [PMID: 17439117](2007) Benastatin A and B生合成をコードする全遺伝子座のクローニング、シークエンス。 flanking regionsの削除とS. albus, S. lividansでの異種性発現によってclusterが同定されている。 BenF: methyl transferase Benastatin生合成のlast stepはrings A and Cの間のmethylene bridgeのアルキル化。 feeding studiesによって2つのSAM由来methyl基がこのpositionに導入されると明らかになったが、ben clusterにmethyltransferaseはひとつのみ。 機能実験により、BenFが珍しいgeminal bis-methylationをできることが明らかになった。(unpublished observations) ↓たぶんそのunpublished observationsが論文になったもの --- [PMID:17691088](2007) benFありなしでben clusterを異種性発現、産物解析、相補確認。 benFがないとBenastatinやanthrone-like中間体は検出されず、quinone派生体とbis-nor-benastatin dimersを形成。 よってBenFのみでbismethylationを触媒することを確認。 このmethylationはoxygenationと競合する。
- benE (Bena_00070, AM501485 6112-6432, +): putative cyclase. pentangular; 3.4 other modification
  PMID 17439117: Molecular analysis of the benastatin biosynthetic pathway and genetic engineering of altered fatty acid-polyketide hybrids. (J Am Chem Soc. , 2007) Curator's comment: Benastatin A and B生合成をコードする全遺伝子座のクローニング、シークエンス。 flanking regionsの削除とS. albus, S. lividansでの異種性発現によってclusterが同定されている。 BenE: cyclase I 配列解析のみ。 GrhQ, FdmDにとても似ている。 Related Reference ACC P39890 PmId PMID 8218177: ( , ) Curator's comment: Blast 14th, id54%, 2e-24 Streptomyces glaucescens_tcmI Tetracenomycin polyketide synthesis protein tcmI abstract: Tetracenomycin (Tcm) F2 cyclaseはtcmI にコードされる。 gel-filtration chromatographyより、溶液中でhomotrimer形成と判明。 pH8.0以上で、TcmI はanthrone Tcm F2 → naphthacenone Tcm F1への環化を触媒。 これは4つある環の最後の1つのみの環化。 Km of 121 +/- 18.2 microM and Vmax of 704 +/- 62.3 nmol.min-1.mg-1 pH6.5以下では、Tcm F2 → 9-decarboxy Tcm F1(Tcm-C生合成経路のshunt産物)への環化を触媒。
- benD (Bena_00080, AM501485 6432-6875, +): putative oxidoreductase. 3.3 modification reduction
  PMID 17439117: Molecular analysis of the benastatin biosynthetic pathway and genetic engineering of altered fatty acid-polyketide hybrids. (J Am Chem Soc. , 2007) Curator's comment: Benastatin A and B生合成をコードする全遺伝子座のクローニング、シークエンス。 flanking regionsの削除とS. albus, S. lividansでの異種性発現によってclusterが同定されている。 BenD: cyclase II 配列解析のみ。 whiE spore pigment生合成に関連したORF II に近しく関連。 RubD, GrhS, FdmEにも高い配列相同性あり。 Related Reference ACC P23157 PmId PMID 15701630: A novel quinone-forming monooxygenase family involved in modification of aromatic polyketides. (J Biol Chem. , 2005) Curator's comment: Blast 6th, id54%, 1e-30 Streptomyces coelicolor_SCO5319 16.7 kDa protein in whiE locus(WhiE ORF II) type III PKSに隣接して存在し、cupin superfamilyに属するMomAは、1,3,6,8-tetrahydroxynaphthalene (THN) → flaviolin へのmonooxygenationを触媒する。加えて基質としていくつかのpolyketidesを使用し、対応するquinoneを形成する。 MomAとAA配列類似のあるWhiE-ORFII はtype II minimal PKSの上流に隣接し、MomAと同様にTHNのmonooxygenationを触媒した。 よってcupin superfamilyに属する新規クラスのquinone形成monooxygenasesは、types II and III のPKSsによって合成された芳香族polyketidesの修飾に関連する。 ElmJ, TcmJ, GrhSを含んだalignmentあり。 (ここで示されているCupin motif内の重要なsitesは、BenDにも保存されている。)
- benA (Bena_00090, AM501485 6865-8136, +): polyketide synthase beta-ketoacyl synthase subunit. type II PKS; 1.1 PKS
  domain order (lower case is inactive): KS
  PMID 17439117: Molecular analysis of the benastatin biosynthetic pathway and genetic engineering of altered fatty acid-polyketide hybrids. (J Am Chem Soc. , 2007) Curator's comment: Benastatin A and B生合成をコードする全遺伝子座のクローニング、シークエンス。 flanking regionsの削除とS. albus, S. lividansでの異種性発現によってclusterが同定されている。 BenA: ketosynthase(KSa) 配列解析のみ。 Related Reference ACC Q54173 NITE Urd_00120 PmId PMID 7592377: Cloning and characterization of a polyketide synthase gene from Streptomyces fradiae Tu2717, which carries the genes for biosynthesis of the angucycline antibiotic urdamycin A and a gene probably involved in its oxygenation. (J Bacteriol. , 1995) Curator's comment: Blast 3rd, id70%, 1e-169 Streptomyces fradiae_urdA Putative ketoacyl synthase urdEFABCDを含むcosmid purd8をS.lividans TK24へ導入すると、urdamycin抵抗性を獲得。 urdamycin産生株S.fradiae Tu2717染色体から、urdE-C末+urdFABを含むfragment g領域を削除するとurdamycin産生不可。 AA配列解析で、UrdAはPKS gene clustersのbeta-ketoacyl synthasesに高い類似性あり。 UrdAとUrdBはid36%で似ているが、UrdBにはないactive site cysteineをUrdAは持っている。 TcmK ketoacyl synthase or TcmL chain length factorのどちらかを障害してtetracenomycin C非産生にしたStreptomyces glaucescensのmutantで、urdFABを異種性発現したらどちらのmutantも相補され、tetracenomycin Cを産生できた。
- benB (Bena_00100, AM501485 8133-9362, +): polyketide synthase chain length factor subunit. type II PKS; 1.1 PKS
  domain order (lower case is inactive): CLF
  PMID 17439117: Molecular analysis of the benastatin biosynthetic pathway and genetic engineering of altered fatty acid-polyketide hybrids. (J Am Chem Soc. , 2007) Curator's comment: Benastatin A and B生合成をコードする全遺伝子座のクローニング、シークエンス。 flanking regionsの削除とS. albus, S. lividansでの異種性発現によってclusterが同定されている。 BenB: chain-length factor(CLF, KSb) 配列解析のみ。 Related Reference ACC Q54174 NITE Urd_00130 PmId PMID 7592377: Cloning and characterization of a polyketide synthase gene from Streptomyces fradiae Tu2717, which carries the genes for biosynthesis of the angucycline antibiotic urdamycin A and a gene probably involved in its oxygenation. (J Bacteriol. , 1995) Curator's comment: Blast 14th, 56%, 1e-122 Streptomyces fradiae_urdB Putative chain length determinant urdEFABCDを含むcosmid purd8をS.lividans TK24へ導入すると、urdamycin抵抗性を獲得。 urdamycin産生株S.fradiae Tu2717染色体から、urdE-C末+urdFABを含むfragment g領域を削除するとurdamycin産生不可。 AA配列解析で、UrdBは芳香族PKS gene clustersのCLFに似ている。 UrdAとUrdBはid36%で似ているが、UrdBはactive site cysteineを持っていない。 TcmK ketoacyl synthase or TcmL chain length factorのどちらかを障害してtetracenomycin C非産生にしたStreptomyces glaucescensのmutantで、urdFABを異種性発現したらどちらのmutantも相補され、tetracenomycin Cを産生できた。
- benC (Bena_00110, AM501485 9436-9696, +): polyketide synthase acyl carrier protein subunit. type II PKS; 1.1 PKS
  domain order (lower case is inactive): ACP
  PMID 17439117: Molecular analysis of the benastatin biosynthetic pathway and genetic engineering of altered fatty acid-polyketide hybrids. (J Am Chem Soc. , 2007) Curator's comment: Benastatin A and B生合成をコードする全遺伝子座のクローニング、シークエンス。 flanking regionsの削除とS. albus, S. lividansでの異種性発現によってclusterが同定されている。 BenC: acyl carrier protein 配列解析のみ。 Related Reference ACC Q2MGC9 NITE Fred_00100 PmId PMID 16895912: A dedicated phosphopantetheinyl transferase for the fredericamycin polyketide synthase from Streptomyces griseus. (J Biol Chem. , 2006) Curator's comment: Blast 2nd, id51%, 3e-13 Streptomyces griseus_fdmH Acyl carrier protein holo-[acyl-carrier-protein] synthase_FdmWの活性測定の際に、fdm clusterのACPとしてFdmHを使用している。 FdmWとの酵素活性 FdmH ACP, with a K(m) of 5.8 microM and a k(cat)/K(m) of 8.1 microM(-1) x min(-1) TcmM ACP with a K(m) of 1.0 x 10(2) microM and a k(cat) /K(m) of 0.6 microM(-1) x min(-1)
- benH (Bena_00120, AM501485 9698-10537, +): putative cyclase/hypothetical protein. 1st and 2nd ring unreduced polyketide; 3.4 other modification
  PMID 17439117: Molecular analysis of the benastatin biosynthetic pathway and genetic engineering of altered fatty acid-polyketide hybrids. (J Am Chem Soc. , 2007) Curator's comment: Benastatin A and B生合成をコードする全遺伝子座のクローニング、シークエンス。 flanking regionsの削除とS. albus, S. lividansでの異種性発現によってclusterが同定されている。 BenH: bifunctional cyclase-monooxygeanse 配列解析のみ。 cyclase domain(pfam03364)とmonooxygenase domain(pfam03992)から成る。 似た構造がRubF, GrhT, TcmNで報告されており、これらのN末には同じtypeのpolyletide cyclase domainがある。C末は不定。 保存されたN末cyclase/dehydrase domainは新生直線polyketide中間体の最初の折りたたみと、続くC9 and C14間の環化を担うかもしれない。 Related Reference ACC P16559 PmId PMID 1548230: Nucleotide sequence of the tcmII-tcmIV region of the tetracenomycin C biosynthetic gene cluster of Streptomyces glaucescens and evidence that the tcmN gene encodes a multifunctional cyclase-dehydratase-O-methyl transferase. (J Bacteriol. , 1992) PMID 8692863: Deciphering the mechanism for the assembly of aromatic polyketides by a bacterial polyketide synthase. (Proc Natl Acad Sci U S A. , 1996) PMID 9195917: Domain analysis of the molecular recognition features of aromatic polyketide synthase subunits. (J Biol Chem. , 1997) PMID 18388203: Crystal structure and functional analysis of tetracenomycin ARO/CYC: implications for cyclization specificity of aromatic polyketides. (Proc Natl Acad Sci U S A. , 2008) Curator's comment: <For N-terminal> -- 14th(P16559) 53%, 8e-40, N末同士の部分hit Streptomyces glaucescens_tcmN Multifunctional cyclase-dehydratase-3-O-methyl transf
- benJ (Bena_00130, AM501485 10531-10878, +): hypothetical protein. 5.4 hypothetical protein
  PMID 17439117: Molecular analysis of the benastatin biosynthetic pathway and genetic engineering of altered fatty acid-polyketide hybrids. (J Am Chem Soc. , 2007) Curator's comment: Benastatin A and B生合成をコードする全遺伝子座のクローニング、シークエンス。 flanking regionsの削除とS. albus, S. lividansでの異種性発現によってclusterが同定されている。 BenJ: monooxygenase 配列解析のみ。
- benR (Bena_00140, AM501485 11178-13148, +): putative transcriptional regulator. SARP family; 4.1 transcriptional regulator
  PMID 17439117: Molecular analysis of the benastatin biosynthetic pathway and genetic engineering of altered fatty acid-polyketide hybrids. (J Am Chem Soc. , 2007) Curator's comment: Benastatin A and B生合成をコードする全遺伝子座のクローニング、シークエンス。 flanking regionsの削除とS. albus, S. lividansでの異種性発現によってclusterが同定されている。 BenR: transcriptional activator 配列解析のみ。 Related Reference ACC Q54494 NITE Nogl_00360 PmId PMID 8668120: A gene cluster involved in nogalamycin biosynthesis from Streptomyces nogalater: sequence analysis and complementation of early-block mutations in the anthracycline pathway. (Mol Gen Genet. , 1996) PMID 9349712: Characterization of Streptomyces nogalater genes encoding enzymes involved in glycosylation steps in nogalamycin biosynthesis. (Mol Gen Genet. , 1997) Curator's comment: Blast 5th, id40%, 2e-99 Streptomyces nogalater_snorA [DoBISCUIT]transcriptional regulator -- [PMID: 8668120](1996) S. nogalaterのanthracycline生合成gene clusterを解析。 11kb領域に11ORFs(snoEDCBA123XYZ)が同定されている。 deduced function snoA(665aa): regulatory regulatory geneに傷害があると予測されるS.nogalater mutant Sno-615を、SnoAのN末415aaを含んだpSY22で完全に相補することができ、wild S.nogalaterと同じ量のnogalamycinを産生できた。 wild S.nogalater and S.galilaeusにpSY22を導入すると、S.nogalaterではわずかにnogalamycin産生増加、S.galilaeusでは効果なし。 SnoAは、少なくともminimal PKSのregulationに関与するとされている。 --- [PMID: 9349712](1997) ermE or snoAを含むvectorsを用いないとaclacinomycin経路でのrhodosamine and 2-deoxyfucoseの生合成ができないS.galilaeus mutant H039の相補実験がうまくいかない。 snoAを含むvectorではsnoEまで含むfragmentでないと相補できないことから、このcluste
- benL (Bena_00150, AM501485 14041-13292, -): ketoreductase. pentangular; 3.3 modification reduction
  PMID 17439117: Molecular analysis of the benastatin biosynthetic pathway and genetic engineering of altered fatty acid-polyketide hybrids. (J Am Chem Soc. , 2007) PMID 17625850: Biosynthesis of pentangular polyphenols: deductions from the benastatin and griseorhodin pathways. (J Am Chem Soc. , 2007) Curator's comment: [PMID:17439117](2007) Benastatin A and B生合成をコードする全遺伝子座のクローニング、シークエンス。 flanking regionsの削除とS. albus, S. lividansでの異種性発現によってclusterが同定されている。 BenL: ketoreductase 配列解析のみ。 C19-keto基の還元に関連するかもしれない。 -- [PMID:17625850](2007) benL不活化は6-hydroxy benastatin and bequinostatin derivativesなどを形成。 これら産物はすべてD-ring構造をエノール化しているので、BenLは明らかにKRとして機能する。 相補により、比率は異なるがwildの産物特性を回復する。 また芳香族polyketides生合成に関連するKRsの系統解析も実施。 以上から、BenLがpentangular pathwaysでC-19 KRとして機能すると述べている。 この論文でのC-19というpositionは修飾前の線状polyketideでの位置。 提唱経路では、keto基還元は環化後に起こるとされている。 環化後のpositionだとC-6に相当する。
- benQ (Bena_00160, AM501485 15189-14179, -): beta-ketoacyl synthase. hexanoate; 2.2 modification addition of starter unit
  domain order (lower case is inactive): KS
  PMID 17439117: Molecular analysis of the benastatin biosynthetic pathway and genetic engineering of altered fatty acid-polyketide hybrids. (J Am Chem Soc. , 2007) PMID 19047004: Ketosynthase III as a gateway to engineering the biosynthesis of antitumoral benastatin derivatives. (J Biotechnol. , 2009) Curator's comment: [PMID:17439117](2007) Benastatin A and B生合成をコードする全遺伝子座のクローニング、シークエンス。 flanking regionsの削除とS. albus, S. lividansでの異種性発現によってclusterが同定されている。 BenQ: ketoacylsynthase III (KASIII) benQの不活化、相補実験あり。 benQを欠いたmutantは知られたbenastatinsを非産生。 代わりに新規化合物を産生。これらをNMR解析。 starterとしてhexanoateの代わりに直鎖butyrate or 分枝鎖isohexanoateが利用されている。 よってBenQはstarter unit選択の決定因子である。 また、短い直鎖starter unitが利用されたときにpolyketide骨格の長さが伸長され、griseorhodin and fredericamycinで提唱された経路中間体の形成が暗示された。 -- [PMID:19047004](2009) KAS IIIとしてのBenQの機能をactive site cysteineのpoint mutationにより実験的に証明。 ?benQ mutantでは直鎖butyryl-CoAと分枝鎖isohexanoyl-CoAがstarter位置にある派生体が得られ、これは内在性FASのFabHに由来すると考えられている。 一方、通常のpentyl基のあるbenastatinsはBenQを備えた株で独占的に検出された。 ?benQ mutantはalnumycin生合成gene cluster由来のbutyrate starter unit生合成genesで補完されると、butyrate-primed hexacyclic benastatin derivativesの産生を10倍に拡大したので、AlnI は内在性のFAS FabHよりはるかに効率的であることがわかった。 Related Reference ACC Q9F6D4 NITE R1128_00080 PmId PMID 11732905: In vitro reconstitution and analysis of the chain initiating enzymes of the R1128 polyketide synthase. (Biochemistry. , 2001) PMID 12767243: Ketosynthases in the initiation and elongation modules of aromatic polyketide synthases have orthogonal acyl
- benX (Bena_00170, AM501485 17480-15351, -): hypothetical protein(fragment). 5.4 hypothetical protein

PKS Type: TypeII
Starter Unit: hexanoyl-ACP
Chain Length: 12
Sugar Unit: none
Classification: Pentangular
Activity: Antibacterial, Apoptosis inducer, glutathione-S-transferase(GST) inhibitor
Composition: A: C30H28O7, Benastatin

References
Molecular analysis of the benastatin biosynthetic pathway and genetic engineering of altered fatty acid-polyketide hybrids. Xu Z, Schenk A, Hertweck C. J Am Chem Soc. 129 (2007) 6022-30, PMID 17439117
Biosynthesis of pentangular polyphenols: deductions from the benastatin and griseorhodin pathways. Lackner G, Schenk A, Xu Z, Reinhardt K, Yunt ZS, Piel J, Hertweck C. J Am Chem Soc. 129 (2007) 9306-12, PMID 17625850
Geminal bismethylation prevents polyketide oxidation and dimerization in the benastatin pathway. Schenk A, Xu Z, Pfeiffer C, Steinbeck C, Hertweck C. Angew Chem Int Ed Engl. 46 (2007) 7035-8, PMID 17691088
Ketosynthase III as a gateway to engineering the biosynthesis of antitumoral benastatin derivatives. Xu Z, Metsa-Ketela M, Hertweck C. J Biotechnol. 140 (2009) 107-13, PMID 19047004